MNXR137197: Elongation of fatty acids protein 2

Reaction: 3-keto-C22-CoA + CO2 + CoA = C20-CoA + malonyl-CoA
Not balanced or not checked.

The same reaction in each source database:
- ModelSEED rxn12904 (Elongation of fatty acids protein 2; ELO2_5): H+ + Malonyl-CoA + C20-CoA = CoA + CO2 + 3-keto-C22-CoA
